Slc31a1 (MGI:MGI:1333843)
Organism: Mus musculus
Type: Gene Ontology causal activity model

Annotated activities:
- Slc31a1 has copper ion transmembrane transporter activity; occurs in embryonic cell (metazoa) [mutant phenotype: PMID 12177073]
- Slc31a1 acts causally upstream of or within intracellular copper ion homeostasis [genetic interaction: PMID 24167251]
- Slc31a1 acts causally upstream of or within copper ion import (occurs in embryonic cell (metazoa)) [mutant phenotype: PMID 12177073]
- Slc31a1 has protein binding; input Slc31a2 [physical interaction: PMID 24167251]
Other statements:
- Slc31a1 (located in late endosome) [direct assay: PMID 24167251]
- Slc31a1 (located in plasma membrane (part of intercalated disc)) [direct assay: PMID 28973536]
- Slc31a1 (located in recycling endosome) [direct assay: PMID 24167251]